A compound

## Properties
  Formula: C9H8O3
  Exact mass: 164.0473
  Mol weight: 164.16

## Reactions
  UDP-glucose + this compound <=> 4'-O-beta-D-Glucosyl-cis-p-coumarate + UDP (R05324, EC 2.4.1.209)

The compound described above: cis-p-Coumarate
KEGG compound C06738

## Cross-references
  PubChem: 8960
  ChEBI: 17450
  KNApSAcK: C00038791
  NIKKAJI: J205.880D
